DBR1 (SGD:S000001632)
GO-CAM causal activity model. Organism: Saccharomyces cerevisiae S288C.

Annotated activities:
- DBR1 has RNA lariat debranching enzyme activity [direct assay: PMID 1850323]
- DBR1 acts in pseudohyphal growth [mutant phenotype: PMID 9055077]
- DBR1 acts in mRNA splicing, via spliceosome [mutant phenotype: PMID 24919400]
- DBR1 acts in retrotransposition [mutant phenotype: PMID 10652222]
- DBR1 acts in sno(s)RNA metabolic process [mutant phenotype: PMID 9740128]
- DBR1 acts in RNA catabolic process [direct assay: PMID 1850323]
Other statements:
- DBR1 (located in nucleus) [curator inference: PMID 1850323]